MNXR144732: Phosphatidylalanine Synthase (SA) 2

Reaction: 50 CMP + Phosphatidylalanine_SA2 = 50 L-alanine + CDPdiacylglycerol (Saureus)
Not balanced or not checked.
Compounds:
- CMP (MNXM1103302; chebi:60377), C9H12N3O8P, charge -2, SMILES NC1=NC(=O)N([C@@H]2O[C@H](COP(=O)([O-])[O-])[C@@H](O)[C@H]2O)C=C1
- Phosphatidylalanine_SA2 (MNXM92560; seedM:cpd16082)
- L-alanine (MNXM1105732; chebi:57972), C3H7NO2, charge 0, SMILES C[C@H]([NH3+])C(=O)[O-]
- CDPdiacylglycerol (Saureus) (MNXM90614; biggM:cdpdag_SA)

The same reaction in each source database:
- ModelSEED rxn10870 (Phosphatidylalanine Synthase (SA) 2; PALASA_SA2): L-Alanine + 0.02 CDPdiacylglycerol (Saureus) = CMP + H+ + 0.02 Phosphatidylalanine_SA2
